A Kinetic Model of the Cyclin E/Cdk2 Developmental Timer in Xenopus laevis embryos (CellML model)

Publication: PMID 12914904

This is the original unchecked version of the model imported from the previous CellML model repository, 24-Jan-2006.
The cell cycle in Xenopus embryos has been the subject of several experimental and theoretical studies. Following fertilisation, the egg and sperm nuclei undergo DNA replication, nuclear fusion and the first mitotic cellular division. The next 11 embryonic cell cycles are rapid, synchronous oscillations between DNA replication and mitosis, lacking the usual intervening gap phases, cell growth and cell cycle checkpoints. After the 12th division, the Xenopus embryo undergoes the midblastula transition (MBT), when cells become motile, embryonic transcription begins and the cell cycle acquires the gap phases and checkpoints of a typical somatic cell.
The mechanisms underlying this cell cycle remodelling are not well understood, but it is thought that they may depend in part on a maternal developmental timer driven by oscillations in the activity of cyclin E/Cdk2. Cdk2 activity oscillates twice per cell cycle, despite a constant level of its partner cyclin E. Cyclin E breaks down at a fixed time after fertilisation, usually around MBT. In an effort to better understand the mechanisms underlying these phenomena, Ciliberto et al. have developed a mathematical model of the cyclin E/Cdk2 developmental timer that describes both the oscillations in Cdk2 activity and the sudden degradation of Cyclin E when the MBT begins (see below). In this mathematical model, oscillations in Cdk2 activity depend on changes in phosphorylation; Cdk2 participates in a negative feedback loop with inhibitory kinase Wee1; cyclin E is cooperatively removed from the oscillatory system; and removed cyclin E is degraded by a pathway activated by cyclin E/Cdk2 itself.
oscillations in Cdk2 activity depend on changes in phosphorylation;
Cdk2 participates in a negative feedback loop with inhibitory kinase Wee1;
cyclin E is cooperatively removed from the oscillatory system; and
removed cyclin E is degraded by a pathway activated by cyclin E/Cdk2 itself.
The model has been described here in CellML (the raw CellML description of the Ciliberto et al. 2003 model can be downloaded in various formats as described in ).
The complete original paper reference is cited below:
A kinetic model of the cyclin E/Cdk2 developmental timer in Xenopus laevis embryos, Andrea Ciliberto, Matthew J. Petrus, John J. Tyson, and Jill C. Sible, 2003, Biophysical Chemistry , 104, 573-589. (Full text (HTML) and PDF versions of the article are available on the Biophysical Chemistry website.) PubMed ID: 12914904

Component Cdk2_CycE
  d(Cdk2_CycE)/dtime = k25A * PCdk2_CycE + koff * Cdk2_CycErem + kdissoc * Xic_Cdk2_CycE - (kwee * Wee1_ * Cdk2_CycE + kon * phi * Cdk2_CycE + kassoc * Xic * Cdk2_CycE)
Component PCdk2_CycE
  d(PCdk2_CycE)/dtime = kwee * Wee1_ * PCdk2_CycE + koff * PCdk2_CycErem + kdissoc * Xic_PCdk2_CycE - (k25A * PCdk2_CycE + kon * phi * PCdk2_CycE + kassoc * Xic * PCdk2_CycE)
Component Wee1_
  values: Jwact = 0.01, Jwinact = 0.01, Wee1_total = 8, kwact = 0.75 first order rate constant, kwinact = 1.5 first order rate constant
  d(Wee1_)/dtime = kwact * (Wee1_total - Wee1_) / (Jwact + Wee1_total - Wee1_) - kwinact * Kin_ * Wee1_ / (Jwinact + Wee1_)
Component Kin_
  values: Jiact = 0.01, Jiinact = 0.01, kiact = 0.15 first order rate constant, kiinact = 0.6 first order rate constant
  d(Kin_)/dtime = kiact * (1 - Kin_) / (Jiact + 1 - Kin_) - kiinact * Cdk2_CycE * Kin_ / (Jiinact + Kin_)
Component Cdk2_CycErem
  d(Cdk2_CycErem)/dtime = kon * phi * Cdk2_CycE + kxdeg * Xic_Cdk2_CycErem + kdissoc * Xic_Cdk2_CycErem - (koff * Cdk2_CycErem + kedeg * Deg * Cdk2_CycErem + kassoc * Xic * Cdk2_CycErem)
Component PCdk2_CycErem
  d(PCdk2_CycErem)/dtime = kon * phi * PCdk2_CycE + kxdeg * Xic_PCdk2_CycErem + kdissoc * Xic_PCdk2_CycErem - (koff * PCdk2_CycErem + kedeg * Deg * PCdk2_CycErem + kassoc * Xic * PCdk2_CycErem)
Component Deg_
  values: kdact = 0.023 first order rate constant, theta = 0.3
  d(Deg_)/dtime = kdact * Heav * (Cdk2_CycErem - theta)
  Heav = {0.135 if x < 0; otherwise 1}
Component Xic
  d(Xic)/dtime = kdissoc * (Xic_Cdk2_CycE + Xic_PCdk2_CycE + Xic_Cdk2_CycErem + Xic_PCdk2_CycErem) - kassoc * Xic * (Cdk2_CycE + PCdk2_CycE + Cdk2_CycErem + PCdk2_CycErem)
Component Xic_Cdk2_CycE
  d(Xic_Cdk2_CycE)/dtime = kassoc * Xic * Cdk2_CycE + koff * Xic_Cdk2_CycErem + k25A * Xic_PCdk2_CycE - (kdissoc * Xic_Cdk2_CycE + kon * phi * Xic_Cdk2_CycE + kwee * Wee1_ * Xic_Cdk2_CycE)
Component Xic_PCdk2_CycE
  d(Xic_PCdk2_CycE)/dtime = kassoc * Xic * PCdk2_CycE + koff * Xic_PCdk2_CycErem + kwee * Wee1_ * Xic_Cdk2_CycE - (kdissoc * Xic_PCdk2_CycE + kon * phi * Xic_PCdk2_CycE + k25A * Xic_PCdk2_CycE)
Component Xic_Cdk2_CycErem
  d(Xic_Cdk2_CycErem)/dtime = kassoc * Xic * Cdk2_CycErem + kon * phi * Xic_Cdk2_CycE - (kdissoc * Xic_Cdk2_CycErem + koff * Xic_Cdk2_CycErem + kedeg * Deg * Xic_Cdk2_CycErem + kxdeg * Xic_Cdk2_CycErem)
Component Xic_PCdk2_CycErem
  d(Xic_PCdk2_CycErem)/dtime = kassoc * Xic * PCdk2_CycErem + kon * phi * Xic_PCdk2_CycE - (kdissoc * Xic_PCdk2_CycErem + koff * Xic_PCdk2_CycErem + kedeg * Deg * Xic_PCdk2_CycErem + kxdeg * Xic_PCdk2_CycErem)
Component Xicrem
  values: Xicrem = 0
  d(Xicrem)/dtime = kedeg * Deg * Xic_Cdk2_CycErem + kedeg * Deg * Xic_PCdk2_CycErem - kxdeg * Xicrem
Component kinetic_parameters
  values: kwee = 1.5 first order rate constant, k25A = 0.1 first order rate constant, kon = 0.02 first order rate constant, koff = 0.0001 first order rate constant, kassoc = 0.1 first order rate constant, kdissoc = 0.001 first order rate constant, kedeg = 0.017 first order rate constant, kxdeg = 0.01 first order rate constant, Deg = 0, epsilon = 0.001, n = 4, L = 0.4
  phi = (epsilon + pool^n) / (L^n + pool^n)